Organism: Bacillus subtilis (strain 168)

Sub-pathway: glycine from L-serine
Step 1 of 1: Serine hydroxymethyltransferase, gene glyA (BSU36900), UniProt P39148, EC 2.1.2.1
  (6R)-5,10-methylene-5,6,7,8-tetrahydrofolate + glycine + H2O = (6S)-5,6,7,8-tetrahydrofolate + L-serine [RHEA:15481]
  Cofactors: pyridoxal 5'-phosphate
  Location: Cytoplasm
  Function: Catalyzes the reversible interconversion of serine and glycine with tetrahydrofolate (THF) serving as the one-carbon carrier. This reaction serves as the major source of one-carbon groups required for the biosynthesis of purines, thymidylate, methionine, and other important biomolecules. Also exhibits THF-independent aldolase activity toward beta-hydroxyamino acids, producing glycine and aldehydes, via a retro-aldol mechanism.
  Evidence for the pathway: by sequence model

Pathway: glycine biosynthesis (amino-acid biosynthesis) in Bacillus subtilis (strain 168).
